Pathway figure: Mitochondrial Fatty Acid Synthesis is the puppet master of mitochondrial biogenesis
Paper: Mitochondrial Fatty Acid Synthesis is the puppet master of mitochondrial biogenesis. Sara M. Nowinski, et al. Curr Biol. 2018 Oct 22;28(20):R1212-R1219. PMC6258005, Figure 3:
Text mining of the figure suggests these Homo sapiens genes: ACY1, FES, NDUFB9, NDUFA6, FMC1

Caption: TOP: Schematic overview of the integrated role of mtFAS in the coordination of mitochondrial nutrient supply and metabolism. Acetyl-CoA feeds the TCA cycle and mtFAS pathway, where it fuels the generation of octanoyl-ACP as well as longer acyl chains (acyl-ACP). Octanoyl-ACP is the precursor for the synthesis of lipoic acid, which is an important cofactor for TCA cycle and other mitochondrial enzymes. Acyl-ACP supports oxidative chain (OXPHOS) biogenesis via two mechanisms: an undefined role in mitochondrial translation, as well as its interaction with the LYR protein network. BOTTOM: In complex with Acyl-ACP, LYRs support the assembly of ETC complexes and the iron-sulfur (FeS) cluster biogenesis machinery. Specifically, Sdh6 and Sdh7 (SDHAF1 and SDHAF3) facilitate the assembly of Complex II, Mzm1 (LYRM7) assembles Complex III, Fmc1 supports assembly of Complex V, and Isd11 (LYRM4) is an essential subunit of a FeS complex biosynthetic complex. In mammals, two additional LYR proteins (NDUFA6 and NDUFB9) in complex with acyl-ACP are stable subunits of Complex I.
